Glutathione Metabolism in Homo sapiens
Subsystem of RECON1, a genome-scale metabolic model of Homo sapiens. It holds 11 reactions and 16 genes.

1. Alanyl aminopeptidase (cys-gly) (AMPTASECG), EC 3.4.11.2, 3.4.13.18, 3.4.11.23, 3.4.11.1, 3.4.13.-
   Cys Gly + H2O -> L-Cysteine + Glycine  (cytosol)
   Genes: ANPEP
   Rhea 28786, 28785; KEGG R00899; MetaNetX MNXR95828

2. Gamma-glutamylcysteine synthetase (GLUCYS), EC 6.3.2.2
   ATP + L-Cysteine + L-Glutamate -> ADP + Gamma-L-Glutamyl-L-cysteine + H+ + Phosphate  (cytosol)
   Genes: GCLC and GCLM
   Rhea 13285, 13287; KEGG R00894; MetaNetX MNXR100074

3. Glutathione synthetase (GTHS), EC 6.3.2.3
   ATP + Gamma-L-Glutamyl-L-cysteine + Glycine -> ADP + Reduced glutathione + H+ + Phosphate  (cytosol)
   Genes: GSS
   Rhea 13558, 13557; KEGG R00497; MetaNetX MNXR100450

4. Glutathione peridoxase (GTHPi), EC 1.11.1.9
   2 Reduced glutathione + Hydrogen peroxide <-> Oxidized glutathione + 2 H2O  (cytosol)
   Genes: PRDX1 or PRDX1 or GPX1 or PRDX1 or GPX4 or PRDX2 or GPX1 or GPX2 or PRDX2 or PRDX2
   Rhea 16833, 16836; KEGG R00274; MetaNetX MNXR100446

5. Glutathione transport into mitochondria (GTHRDt)
   ATP [cytosol] + Reduced glutathione [cytosol] + H2O [cytosol] <-> ADP [cytosol] + Reduced glutathione [mitochondria] + H+ [cytosol] + Phosphate [cytosol]
   Rhea 29788, 29791; MetaNetX MNXR100447

6. Glutathione peroxidase  mitochondria (GTHPm), EC 1.11.1.9
   2 Reduced glutathione + Hydrogen peroxide <-> Oxidized glutathione + 2 H2O  (mitochondria)
   Genes: GPX4 or PRDX3 or PRDX3
   Rhea 16833, 16836; KEGG R00274; MetaNetX MNXR100446

7. G-glutamyltransferase (e) (GTMLTe)
   L-Alanine [cytosol] + Reduced glutathione [cytosol] -> Cys Gly [extracellular space] + 5 L Glutamyl L alanine [extracellular space]
   Genes: GGT1 or GGT1 or GGT3P or GGT1
   MetaNetX MNXR100452

8. Alanyl aminopeptidase (cys-gly) (e) (AMPTASECGe), EC 3.4.11.2, 3.4.13.18, 3.4.11.23, 3.4.11.1, 3.4.13.-
   Cys Gly + H2O -> L-Cysteine + Glycine  (extracellular space)
   Genes: ANPEP
   Rhea 28786, 28785; KEGG R00899; MetaNetX MNXR95828

9. Gamma-glutamylcyclotransferase (GGLUCT)
   5 L Glutamyl L alanine [extracellular space] -> 5-Oxoproline [cytosol] + L-Alanine [cytosol]
   Genes: GGCT
   MetaNetX MNXR143124

10. 5-Oxoproline amidohydrolase (ATP-hydrolysing) (ir) (OPAH), EC 3.5.2.9
   5-Oxoproline + ATP + 2 H2O -> ADP + L-Glutamate + H+ + Phosphate  (cytosol)
   Genes: OPLAH
   Rhea 10348, 10349; KEGG R00251; MetaNetX MNXR138674

11. Glutathione peroxidase (GTHPe), EC 1.11.1.9
   2 Reduced glutathione + Hydrogen peroxide <-> Oxidized glutathione + 2 H2O  (extracellular space)
   Genes: GPX6 or GPX3
   Rhea 16833, 16836; KEGG R00274; MetaNetX MNXR100446

Genes: ANPEP, GGCT, GCLC, GCLM, PRDX1, GPX1, GPX4, PRDX2, GPX2, GPX6, GPX3, PRDX3, GSS, GGT1, GGT3P, OPLAH